Transport systems of one family in the Transporter Classification Database (β-Barrel Porins).

Cap15, chains A and B, of 131 aas, have been solved and revealed a compact 8 stranded β-barrel. It allows the bacteria to disrupt the inner membrane to protect itself from the virus (see family description) (Duncan-Lowey et al. 2021). It resembles the short soluble region of about 160 aas between TMSs 2 and 3 in the K+ channel with a Uniprot ID of F7Q1W9 and a TC# of 1.A.1.2.39.
Example: Cap15 of Haloplasma contractile
Substrates: molecule

pancortin-3 of 198 aas and 2 or 3 N-terminal TMSs.
Example: Pancortin-3 of E. coli

Uncharacterized protein of 183 aas and 3 TMSs, 2 at the N-terminus of the protein and one in the middle of the protein.
Example: UP of Acholeplasmatales bacterium (gut metagenome)

Uncharacterized protein of 196 aas with two N-terminal TMSs.
Example: UP of Sunxiuqinia elliptica

Uncharacterized protein of 225 aas and 2 N-terminal TMSs.
Example: UP of Blastomonas natatoria

Uncharacterized protein of 205 aas and 2 N-terminal TMSs.
Example: UP of Methylobacterium sp. WL116

Uncharacterized protein with two N-terminal TMSs.
Example: UP of Thalassospira xiamenensis

Uncharacterized protein of 228 aas and 2 or 3 TMSs.
Example: UP of Zoogloea oleivorans

Uncharacterized protein of 250 aas and 2 or 3 TMSs.
Example: UP of Tautonia marina

Uncharacterized protein of 255 aas and 3 N-terminal TMSs.
Example: UP of Kordia antarctica

Together, these records describe The Cyclic oligonucleotide-based Antiphage Signaling System (CBASS) Family (TC 1.B.162).